Neurological observations
Organism: Homo sapiens
Source: DisGeNet, disease

Members (5):
ALDH5A1, ATP7A, CNDP1, GDNF, PITX3